Oxidative phosphorylation in Homo sapiens (Human)

Class: Energy metabolism

Member: Cytochrome c oxidase subunit 4 isoform 1, mitochondrial, gene COX4I1, UniProt P13073
  Location: Mitochondrion inner membrane; Single-pass membrane protein
  Function: Component of the cytochrome c oxidase, the last enzyme in the mitochondrial electron transport chain which drives oxidative phosphorylation. The respiratory chain contains 3 multisubunit complexes succinate dehydrogenase (complex II, CII), ubiquinol-cytochrome c oxidoreductase (cytochrome b-c1 complex, complex III, CIII) and cytochrome c oxidase (complex IV, CIV), that cooperate to transfer electrons derived from NADH and succinate to molecular oxygen, creating an electrochemical gradient over the inner membrane that drives transmembrane transport and the ATP synthase. Cytochrome c oxidase is the component of the respiratory chain that catalyzes the reduction of oxygen to water. Electrons originating from reduced cytochrome c in the intermembrane space (IMS) are transferred via the dinuclear copper A center (CU(A)) of subunit 2 and heme A of subunit 1 to the active site in subunit 1, a binuclear center (BNC) formed by heme A3 and copper B (CU(B)). The BNC reduces molecular oxygen to 2 water molecules using 4 electrons from cytochrome c in the IMS and 4 protons from the mitochondrial matrix.
  Evidence for the pathway: by similarity
Member: Cytochrome c oxidase subunit 4 isoform 2, mitochondrial, gene COX4I2, UniProt Q96KJ9
  Location: Mitochondrion inner membrane; Single-pass membrane protein
  Function: Component of the cytochrome c oxidase, the last enzyme in the mitochondrial electron transport chain which drives oxidative phosphorylation. The respiratory chain contains 3 multisubunit complexes succinate dehydrogenase (complex II, CII), ubiquinol-cytochrome c oxidoreductase (cytochrome b-c1 complex, complex III, CIII) and cytochrome c oxidase (complex IV, CIV), that cooperate to transfer electrons derived from NADH and succinate to molecular oxygen, creating an electrochemical gradient over the inner membrane that drives transmembrane transport and the ATP synthase. Cytochrome c oxidase is the component of the respiratory chain that catalyzes the reduction of oxygen to water. Electrons originating from reduced cytochrome c in the intermembrane space (IMS) are transferred via the dinuclear copper A center (CU(A)) of subunit 2 and heme A of subunit 1 to the active site in subunit 1, a binuclear center (BNC) formed by heme A3 and copper B (CU(B)). The BNC reduces molecular oxygen to 2 water molecules using 4 electrons from cytochrome c in the IMS and 4 protons from the mitochondrial matrix.
  Evidence for the pathway: by similarity
Member: Cytochrome c oxidase subunit 5A, mitochondrial, gene COX5A, UniProt P20674
  Location: Mitochondrion inner membrane; Peripheral membrane protein; Matrix side
  Function: Component of the cytochrome c oxidase, the last enzyme in the mitochondrial electron transport chain which drives oxidative phosphorylation. The respiratory chain contains 3 multisubunit complexes succinate dehydrogenase (complex II, CII), ubiquinol-cytochrome c oxidoreductase (cytochrome b-c1 complex, complex III, CIII) and cytochrome c oxidase (complex IV, CIV), that cooperate to transfer electrons derived from NADH and succinate to molecular oxygen, creating an electrochemical gradient over the inner membrane that drives transmembrane transport and the ATP synthase. Cytochrome c oxidase is the component of the respiratory chain that catalyzes the reduction of oxygen to water. Electrons originating from reduced cytochrome c in the intermembrane space (IMS) are transferred via the dinuclear copper A center (CU(A)) of subunit 2 and heme A of subunit 1 to the active site in subunit 1, a binuclear center (BNC) formed by heme A3 and copper B (CU(B)). The BNC reduces molecular oxygen to 2 water molecules using 4 electrons from cytochrome c in the IMS and 4 protons from the mitochondrial matrix.
  Evidence for the pathway: by similarity
Member: Cytochrome c oxidase subunit 5B, mitochondrial, gene COX5B, UniProt P10606
  Location: Mitochondrion inner membrane; Peripheral membrane protein; Matrix side
  Function: Component of the cytochrome c oxidase, the last enzyme in the mitochondrial electron transport chain which drives oxidative phosphorylation. The respiratory chain contains 3 multisubunit complexes succinate dehydrogenase (complex II, CII), ubiquinol-cytochrome c oxidoreductase (cytochrome b-c1 complex, complex III, CIII) and cytochrome c oxidase (complex IV, CIV), that cooperate to transfer electrons derived from NADH and succinate to molecular oxygen, creating an electrochemical gradient over the inner membrane that drives transmembrane transport and the ATP synthase. Cytochrome c oxidase is the component of the respiratory chain that catalyzes the reduction of oxygen to water. Electrons originating from reduced cytochrome c in the intermembrane space (IMS) are transferred via the dinuclear copper A center (CU(A)) of subunit 2 and heme A of subunit 1 to the active site in subunit 1, a binuclear center (BNC) formed by heme A3 and copper B (CU(B)). The BNC reduces molecular oxygen to 2 water molecules using 4 electrons from cytochrome c in the IMS and 4 protons from the mitochondrial matrix.
  Evidence for the pathway: by similarity
Member: Cytochrome c oxidase subunit 6A1, mitochondrial, gene COX6A1, UniProt P12074
  Location: Mitochondrion inner membrane; Single-pass membrane protein
  Function: Component of the cytochrome c oxidase, the last enzyme in the mitochondrial electron transport chain which drives oxidative phosphorylation. The respiratory chain contains 3 multisubunit complexes succinate dehydrogenase (complex II, CII), ubiquinol-cytochrome c oxidoreductase (cytochrome b-c1 complex, complex III, CIII) and cytochrome c oxidase (complex IV, CIV), that cooperate to transfer electrons derived from NADH and succinate to molecular oxygen, creating an electrochemical gradient over the inner membrane that drives transmembrane transport and the ATP synthase. Cytochrome c oxidase is the component of the respiratory chain that catalyzes the reduction of oxygen to water. Electrons originating from reduced cytochrome c in the intermembrane space (IMS) are transferred via the dinuclear copper A center (CU(A)) of subunit 2 and heme A of subunit 1 to the active site in subunit 1, a binuclear center (BNC) formed by heme A3 and copper B (CU(B)). The BNC reduces molecular oxygen to 2 water molecules unsing 4 electrons from cytochrome c in the IMS and 4 protons from the mitochondrial matrix.
  Evidence for the pathway: by similarity
Member: Cytochrome c oxidase subunit 6A2, mitochondrial, gene COX6A2, UniProt Q02221
  Location: Mitochondrion inner membrane; Single-pass membrane protein
  Function: Component of the cytochrome c oxidase, the last enzyme in the mitochondrial electron transport chain which drives oxidative phosphorylation. The respiratory chain contains 3 multisubunit complexes succinate dehydrogenase (complex II, CII), ubiquinol-cytochrome c oxidoreductase (cytochrome b-c1 complex, complex III, CIII) and cytochrome c oxidase (complex IV, CIV), that cooperate to transfer electrons derived from NADH and succinate to molecular oxygen, creating an electrochemical gradient over the inner membrane that drives transmembrane transport and the ATP synthase. Cytochrome c oxidase is the component of the respiratory chain that catalyzes the reduction of oxygen to water. Electrons originating from reduced cytochrome c in the intermembrane space (IMS) are transferred via the dinuclear copper A center (CU(A)) of subunit 2 and heme A of subunit 1 to the active site in subunit 1, a binuclear center (BNC) formed by heme A3 and copper B (CU(B)). The BNC reduces molecular oxygen to 2 water molecules unsing 4 electrons from cytochrome c in the IMS and 4 protons from the mitochondrial matrix. Plays a role in the assembly and stabilization of complex IV (PubMed:31155743).
  Evidence for the pathway: by similarity
Member: Cytochrome c oxidase subunit 6B1, gene COX6B1, UniProt P14854
  Location: Mitochondrion inner membrane; Peripheral membrane protein; Intermembrane side
  Function: Component of the cytochrome c oxidase, the last enzyme in the mitochondrial electron transport chain which drives oxidative phosphorylation. The respiratory chain contains 3 multisubunit complexes succinate dehydrogenase (complex II, CII), ubiquinol-cytochrome c oxidoreductase (cytochrome b-c1 complex, complex III, CIII) and cytochrome c oxidase (complex IV, CIV), that cooperate to transfer electrons derived from NADH and succinate to molecular oxygen, creating an electrochemical gradient over the inner membrane that drives transmembrane transport and the ATP synthase. Cytochrome c oxidase is the component of the respiratory chain that catalyzes the reduction of oxygen to water. Electrons originating from reduced cytochrome c in the intermembrane space (IMS) are transferred via the dinuclear copper A center (CU(A)) of subunit 2 and heme A of subunit 1 to the active site in subunit 1, a binuclear center (BNC) formed by heme A3 and copper B (CU(B)). The BNC reduces molecular oxygen to 2 water molecules using 4 electrons from cytochrome c in the IMS and 4 protons from the mitochondrial matrix.
  Evidence for the pathway: by similarity
Member: Cytochrome c oxidase subunit 6B2, gene COX6B2, UniProt Q6YFQ2
  Location: Mitochondrion inner membrane; Peripheral membrane protein; Intermembrane side
  Function: Component of the cytochrome c oxidase, the last enzyme in the mitochondrial electron transport chain which drives oxidative phosphorylation. The respiratory chain contains 3 multisubunit complexes succinate dehydrogenase (complex II, CII), ubiquinol-cytochrome c oxidoreductase (cytochrome b-c1 complex, complex III, CIII) and cytochrome c oxidase (complex IV, CIV), that cooperate to transfer electrons derived from NADH and succinate to molecular oxygen, creating an electrochemical gradient over the inner membrane that drives transmembrane transport and the ATP synthase. Cytochrome c oxidase is the component of the respiratory chain that catalyzes the reduction of oxygen to water. Electrons originating from reduced cytochrome c in the intermembrane space (IMS) are transferred via the dinuclear copper A center (CU(A)) of subunit 2 and heme A of subunit 1 to the active site in subunit 1, a binuclear center (BNC) formed by heme A3 and copper B (CU(B)). The BNC reduces molecular oxygen to 2 water molecules using 4 electrons from cytochrome c in the IMS and 4 protons from the mitochondrial matrix.
  Evidence for the pathway: by similarity
Member: Cytochrome c oxidase subunit 6C, gene COX6C, UniProt P09669
  Location: Mitochondrion inner membrane; Single-pass membrane protein
  Function: Component of the cytochrome c oxidase, the last enzyme in the mitochondrial electron transport chain which drives oxidative phosphorylation. The respiratory chain contains 3 multisubunit complexes succinate dehydrogenase (complex II, CII), ubiquinol-cytochrome c oxidoreductase (cytochrome b-c1 complex, complex III, CIII) and cytochrome c oxidase (complex IV, CIV), that cooperate to transfer electrons derived from NADH and succinate to molecular oxygen, creating an electrochemical gradient over the inner membrane that drives transmembrane transport and the ATP synthase. Cytochrome c oxidase is the component of the respiratory chain that catalyzes the reduction of oxygen to water. Electrons originating from reduced cytochrome c in the intermembrane space (IMS) are transferred via the dinuclear copper A center (CU(A)) of subunit 2 and heme A of subunit 1 to the active site in subunit 1, a binuclear center (BNC) formed by heme A3 and copper B (CU(B)). The BNC reduces molecular oxygen to 2 water molecules using 4 electrons from cytochrome c in the IMS and 4 protons from the mitochondrial matrix.
  Evidence for the pathway: by similarity
Member: Cytochrome c oxidase subunit 7A1, mitochondrial, gene COX7A1, UniProt P24310
  Location: Mitochondrion inner membrane; Single-pass membrane protein
  Function: Component of the mitochondrial respiratory complex IV (CIV, also named cytochrome c oxidase complex), the last enzyme in the mitochondrial electron transport chain which drives oxidative phosphorylation (By similarity). The CIV complex is the component of the respiratory chain that catalyzes the reduction of oxygen to water (By similarity). Acts as an assembly factor that specifically drives the homodimerization of CIV complexes, mediating the formation of mitochondrial respiratory supercomplexes (respirasomes) containing two CIV: supercomplxes with two molecules of CIV show improved activity (By similarity). Despite being highly expressed in brown adipose tissue, not required for thermogenesis (By similarity).
  Evidence for the pathway: by similarity
Member: Cytochrome c oxidase subunit 7A2, mitochondrial, gene COX7A2, UniProt P14406
  Location: Mitochondrion inner membrane; Single-pass membrane protein
  Function: Component of the cytochrome c oxidase, the last enzyme in the mitochondrial electron transport chain which drives oxidative phosphorylation. The respiratory chain contains 3 multisubunit complexes succinate dehydrogenase (complex II, CII), ubiquinol-cytochrome c oxidoreductase (cytochrome b-c1 complex, complex III, CIII) and cytochrome c oxidase (complex IV, CIV), that cooperate to transfer electrons derived from NADH and succinate to molecular oxygen, creating an electrochemical gradient over the inner membrane that drives transmembrane transport and the ATP synthase. Cytochrome c oxidase is the component of the respiratory chain that catalyzes the reduction of oxygen to water. Electrons originating from reduced cytochrome c in the intermembrane space (IMS) are transferred via the dinuclear copper A center (CU(A)) of subunit 2 and heme A of subunit 1 to the active site in subunit 1, a binuclear center (BNC) formed by heme A3 and copper B (CU(B)). The BNC reduces molecular oxygen to 2 water molecules using 4 electrons from cytochrome c in the IMS and 4 protons from the mitochondrial matrix.
  Evidence for the pathway: by similarity
Member: Cytochrome c oxidase subunit 7B, mitochondrial, gene COX7B, UniProt P24311
  Location: Mitochondrion inner membrane; Single-pass membrane protein
  Function: Component of the cytochrome c oxidase, the last enzyme in the mitochondrial electron transport chain which drives oxidative phosphorylation. The respiratory chain contains 3 multisubunit complexes succinate dehydrogenase (complex II, CII), ubiquinol-cytochrome c oxidoreductase (cytochrome b-c1 complex, complex III, CIII) and cytochrome c oxidase (complex IV, CIV), that cooperate to transfer electrons derived from NADH and succinate to molecular oxygen, creating an electrochemical gradient over the inner membrane that drives transmembrane transport and the ATP synthase. Cytochrome c oxidase is the component of the respiratory chain that catalyzes the reduction of oxygen to water. Electrons originating from reduced cytochrome c in the intermembrane space (IMS) are transferred via the dinuclear copper A center (CU(A)) of subunit 2 and heme A of subunit 1 to the active site in subunit 1, a binuclear center (BNC) formed by heme A3 and copper B (CU(B)). The BNC reduces molecular oxygen to 2 water molecules using 4 electrons from cytochrome c in the IMS and 4 protons from the mitochondrial matrix (By similarity). Plays a role in proper central nervous system (CNS) development in vertebrates (PubMed:23122588).
  Evidence for the pathway: by similarity
Member: Cytochrome c oxidase subunit 7B2, mitochondrial, gene COX7B2, UniProt Q8TF08
  Location: Mitochondrion inner membrane; Single-pass membrane protein
  Function: Component of the cytochrome c oxidase, the last enzyme in the mitochondrial electron transport chain which drives oxidative phosphorylation. The respiratory chain contains 3 multisubunit complexes succinate dehydrogenase (complex II, CII), ubiquinol-cytochrome c oxidoreductase (cytochrome b-c1 complex, complex III, CIII) and cytochrome c oxidase (complex IV, CIV), that cooperate to transfer electrons derived from NADH and succinate to molecular oxygen, creating an electrochemical gradient over the inner membrane that drives transmembrane transport and the ATP synthase. Cytochrome c oxidase is the component of the respiratory chain that catalyzes the reduction of oxygen to water. Electrons originating from reduced cytochrome c in the intermembrane space (IMS) are transferred via the dinuclear copper A center (CU(A)) of subunit 2 and heme A of subunit 1 to the active site in subunit 1, a binuclear center (BNC) formed by heme A3 and copper B (CU(B)). The BNC reduces molecular oxygen to 2 water molecules using 4 electrons from cytochrome c in the IMS and 4 protons from the mitochondrial matrix.
  Evidence for the pathway: by similarity
Member: Cytochrome c oxidase subunit 7C, mitochondrial, gene COX7C, UniProt P15954
  Location: Mitochondrion inner membrane; Single-pass membrane protein
  Function: Component of the cytochrome c oxidase, the last enzyme in the mitochondrial electron transport chain which drives oxidative phosphorylation. The respiratory chain contains 3 multisubunit complexes succinate dehydrogenase (complex II, CII), ubiquinol-cytochrome c oxidoreductase (cytochrome b-c1 complex, complex III, CIII) and cytochrome c oxidase (complex IV, CIV), that cooperate to transfer electrons derived from NADH and succinate to molecular oxygen, creating an electrochemical gradient over the inner membrane that drives transmembrane transport and the ATP synthase. Cytochrome c oxidase is the component of the respiratory chain that catalyzes the reduction of oxygen to water. Electrons originating from reduced cytochrome c in the intermembrane space (IMS) are transferred via the dinuclear copper A center (CU(A)) of subunit 2 and heme A of subunit 1 to the active site in subunit 1, a binuclear center (BNC) formed by heme A3 and copper B (CU(B)). The BNC reduces molecular oxygen to 2 water molecules using 4 electrons from cytochrome c in the IMS and 4 protons from the mitochondrial matrix.
  Evidence for the pathway: by similarity
Member: Cytochrome c oxidase subunit 8A, mitochondrial, gene COX8A, UniProt P10176
  Location: Mitochondrion inner membrane; Single-pass membrane protein
  Function: Component of the cytochrome c oxidase, the last enzyme in the mitochondrial electron transport chain which drives oxidative phosphorylation. The respiratory chain contains 3 multisubunit complexes succinate dehydrogenase (complex II, CII), ubiquinol-cytochrome c oxidoreductase (cytochrome b-c1 complex, complex III, CIII) and cytochrome c oxidase (complex IV, CIV), that cooperate to transfer electrons derived from NADH and succinate to molecular oxygen, creating an electrochemical gradient over the inner membrane that drives transmembrane transport and the ATP synthase. Cytochrome c oxidase is the component of the respiratory chain that catalyzes the reduction of oxygen to water. Electrons originating from reduced cytochrome c in the intermembrane space (IMS) are transferred via the dinuclear copper A center (CU(A)) of subunit 2 and heme A of subunit 1 to the active site in subunit 1, a binuclear center (BNC) formed by heme A3 and copper B (CU(B)). The BNC reduces molecular oxygen to 2 water molecules using 4 electrons from cytochrome c in the IMS and 4 protons from the mitochondrial matrix.
  Evidence for the pathway: by similarity
Member: Cytochrome c oxidase subunit 8C, mitochondrial, gene COX8C, UniProt Q7Z4L0
  Location: Mitochondrion inner membrane; Single-pass membrane protein
  Function: Component of the cytochrome c oxidase, the last enzyme in the mitochondrial electron transport chain which drives oxidative phosphorylation. The respiratory chain contains 3 multisubunit complexes succinate dehydrogenase (complex II, CII), ubiquinol-cytochrome c oxidoreductase (cytochrome b-c1 complex, complex III, CIII) and cytochrome c oxidase (complex IV, CIV), that cooperate to transfer electrons derived from NADH and succinate to molecular oxygen, creating an electrochemical gradient over the inner membrane that drives transmembrane transport and the ATP synthase. Cytochrome c oxidase is the component of the respiratory chain that catalyzes the reduction of oxygen to water. Electrons originating from reduced cytochrome c in the intermembrane space (IMS) are transferred via the dinuclear copper A center (CU(A)) of subunit 2 and heme A of subunit 1 to the active site in subunit 1, a binuclear center (BNC) formed by heme A3 and copper B (CU(B)). The BNC reduces molecular oxygen to 2 water molecules using 4 electrons from cytochrome c in the IMS and 4 protons from the mitochondrial matrix.
  Evidence for the pathway: by similarity
Member: Cytochrome c oxidase subunit 1, gene MT-CO1, UniProt P00395, EC 7.1.1.9
  4 Fe(II)-[cytochrome c] + O2 + 8 H(+)(in) => 4 Fe(III)-[cytochrome c] + 2 H2O + 4 H(+)(out) [RHEA:11436]
  Cofactors: heme, Cu cation
  Location: Mitochondrion inner membrane; Multi-pass membrane protein
  Evidence for the pathway: by similarity
